TCF7: innate immunity interactions
Curated in InnateDB. Organism: Homo sapiens.

TCF7 physically associates with IL2 promoter (physical association; IL2 DNA). chromatin immunoprecipitation assay, regulatory T cell, peripheral blood, PMID 23954131